Glycine biosynthesis in Sulfurisphaera tokodaii (strain DSM 16993 / JCM 10545 / NBRC 100140 / 7) (Sulfolobus tokodaii)

Class: Amino-acid biosynthesis

Sub-pathway: glycine from L-serine
Step 1 of 1: Serine hydroxymethyltransferase, gene glyA (STK_13540), UniProt Q971K4, EC 2.1.2.-
  Cofactors: pyridoxal 5'-phosphate
  Location: Cytoplasm
  Function: Catalyzes the reversible interconversion of serine and glycine with a modified folate serving as the one-carbon carrier. Also exhibits a pteridine-independent aldolase activity toward beta-hydroxyamino acids, producing glycine and aldehydes, via a retro-aldol mechanism.
  Evidence for the pathway: by sequence model
